Pathway figure: Identification of Metabolic Pathways Expressed by Pichia anomala Kh6 in the Presence of the Pathogen Botrytis cinerea on Apple: New Possible Targets for Biocontrol Improvement
Paper: Identification of Metabolic Pathways Expressed by Pichia anomala Kh6 in the Presence of the Pathogen Botrytis cinerea on Apple: New Possible Targets for Biocontrol Improvement. Anthony Kwasiborski, et al. PLoS One. 2014;9(3):e91434. PMC3948861, Figure 2

Caption: . Diagram showing the implication of the pentose phosphate pathway in the mode of action of the antagonist P. anomala. .
